Cell motility (cell motility)
Signalling relations curated in SPIKE. Organism: Homo sapiens.
cell motility

- Upstream: PAK1 activates (+) Cell motility [Li 2010, PMID 20811717]
- Upstream: PXN activates (+) Cell motility [Cortesio 2011, PMID 21270128]
- Upstream: BCAR1 activates (+) Cell motility [Tikhmyanova 2010, PMID 19937461]
- Upstream: S1P activates (+) Cell motility [Li 2004, PMID 15242766]
- Upstream: Actin polymerization activates (+) Cell motility [Yu 2011, PMID 22139375]
- Upstream: Cell adhesion inhibits (-) Cell motility. A pre-requisite for tumour cells to become invasive is loss of cellcell adhesion to allow them to become more motile. [Foo 2006, PMID 16413489] [Al Saleh 2011, PMID 21713035] [Xia 2008, PMID 18180334]
- Upstream: Integrin, alpha/beta1 activates (+) Cell motility by indirect [Holly 2000, PMID 11082276]